A pathway curated in 35 organisms.

Members:
- dTDP-glucose 4,6-dehydratase (EC 4.2.1.46), 10 proteins: dTDP-alpha-D-glucose = dTDP-4-dehydro-6-deoxy-alpha-D-glucose + H2O
- Undecaprenyl-phosphate alpha-N-acetylglucosaminyl 1-phosphate transferase (EC 2.7.8.33), 9 proteins: di-trans,octa-cis-undecaprenyl phosphate + UDP-N-acetyl-alpha-D-glucosamine = N-acetyl-alpha-D-glucosaminyl-di-trans,octa-cis-undecaprenyl diphosphate + UMP
- Phosphomannomutase (EC 5.4.2.8), 7 proteins: alpha-D-mannose 1-phosphate = D-mannose 6-phosphate
- O-antigen polymerase (EC 2.4.99.27), 7 proteins: n lipid-linked O-antigen repeat units = a lipid-linked O antigen + (n-1) polyisoprenyl diphosphate.
- dTDP-4-dehydrorhamnose reductase (EC 1.1.1.133), 6 proteins: dTDP-beta-L-rhamnose + NADP(+) = dTDP-4-dehydro-beta-L-rhamnose + NADPH + H(+)
- Glucose-1-phosphate thymidylyltransferase (EC 2.7.7.24), 6 proteins: dTTP + alpha-D-glucose 1-phosphate + H(+) = dTDP-alpha-D-glucose + diphosphate
- Putative O-antigen transporter, 4 proteins
- dTDP-4-dehydrorhamnose 3,5-epimerase (EC 5.1.3.13), 4 proteins: dTDP-4-dehydro-6-deoxy-alpha-D-glucose = dTDP-4-dehydro-beta-L-rhamnose
- Mannose-1-phosphate guanylyltransferase (EC 2.7.7.13), 3 proteins: alpha-D-mannose 1-phosphate + GTP + H(+) = GDP-alpha-D-mannose + diphosphate
- GDP-perosamine synthase (EC 2.6.1.102), 3 proteins: GDP-alpha-D-perosamine + 2-oxoglutarate = GDP-4-dehydro-alpha-D-rhamnose + L-glutamate
- CDP-abequose synthase (EC 1.1.1.341), 3 proteins: CDP-alpha-D-abequose + NADP(+) = CDP-4-dehydro-3,6-dideoxy-alpha-D-glucose + NADPH + H(+)
- Serotype-specific mannosyltransferase WbdA (EC 2.4.1.371), 2 proteins: [alpha-D-Man-(1->3)-alpha-D-Man-(1->3)-alpha-D-Man-(1->2)-alpha-D-Man-(1->2)](n)-alpha-D-Man-(1->3)-alpha-D-Man-(1->3)-alpha-D-Man-(1->3)-alpha-D-GlcNAc-di-trans,octa-cis-undecaprenyl diphosphate + 2 GDP-alpha-D-mannose = alpha-D-Man-(1->2)-alpha-D-Man-(1->2)-[alpha-D-Man-(1->3)-alpha-D-Man-(1->3)-alpha-D-Man-(1->2)-alpha-D-Man-(1->2)](n)-alpha-D-Man-(1->3)-alpha-D-Man-(1->3)-alpha-D-Man-(1->3)-alpha-D-GlcNAc-di-trans,octa-cis-undecaprenyl diphosphate + 2 GDP + 2 H(+); alpha-D-Man-(1->2)-alpha-D-Man-(1->2)-[alpha-D-Man-(1->3)-alpha-D-Man-(1->3)-alpha-D-Man-(1->2)-alpha-D-Man-(1->2)](n)-alpha-D-Man-(1->3)-alpha-D-Man-(1->3)-alpha-D-Man-(1->3)-alpha-D-GlcNAc-di-trans,octa-cis-undecaprenyl diphosphate + 2 GDP-alpha-D-mannose = [alpha-D-Man-(1->3)-alpha-D-Man-(1->3)-alpha-D-Man-(1->2)-alpha-D-Man-(1->2)](n+1)-alpha-D-Man-(1->3)-alpha-D-Man-(1->3)-alpha-D-Man-(1->3)-alpha-D-GlcNAc-di-trans,octa-cis-undecaprenyl diphosphate + 2 GDP + 2 H(+)
- O-antigen chain terminator bifunctional methyltransferase/kinase WbdD (EC 2.1.1.294, 2.7.1.181), 2 proteins: 3-O-phospho-alpha-D-Man-(1->2)-alpha-D-Man-(1->2)-[alpha-D-Man-(1->3)-alpha-D-Man-(1->3)-alpha-D-Man-(1->2)-alpha-D-Man-(1->2)](n)-alpha-D-Man-(1->3)-alpha-D-Man-(1->3)-alpha-D-Man-(1->3)-alpha-D-GlcNAc-di-trans,octa-cis-undecaprenyl diphosphate + S-adenosyl-L-methionine = 3-O-methylphospho-alpha-D-Man-(1->2)-alpha-D-Man-(1->2)-[alpha-D-Man-(1->3)-alpha-D-Man-(1->3)-alpha-D-Man-(1->2)-alpha-D-Man-(1->2)](n)-alpha-D-Man-(1->3)-alpha-D-Man-(1->3)-alpha-D-Man-(1->3)-alpha-D-GlcNAc-di-trans,octa-cis-undecaprenyl diphosphate + S-adenosyl-L-homocysteine; alpha-D-Man-(1->2)-alpha-D-Man-(1->2)-[alpha-D-Man-(1->3)-alpha-D-Man-(1->3)-alpha-D-Man-(1->2)-alpha-D-Man-(1->2)](n)-alpha-D-Man-(1->3)-alpha-D-Man-(1->3)-alpha-D-Man-(1->3)-alpha-D-GlcNAc-di-trans,octa-cis-undecaprenyl diphosphate + ATP = 3-O-phospho-alpha-D-Man-(1->2)-alpha-D-Man-(1->2)-[alpha-D-Man-(1->3)-alpha-D-Man-(1->3)-alpha-D-Man-(1->2)-alpha-D-Man-(1->2)](n)-alpha-D-Man-(1->3)-alpha-D-Man-(1->3)-alpha-D-Man-(1->3)-alpha-D-GlcNAc-di-trans,octa-cis-undecaprenyl diphosphate + ADP + H(+)
- O-antigen biosynthesis glycosyltransferase WclY (EC 2.4.1.-), 2 proteins
- GDP-mannose 4,6-dehydratase (EC 4.2.1.47), 2 proteins: GDP-alpha-D-mannose = GDP-4-dehydro-alpha-D-rhamnose + H2O
- Glucose-1-phosphate cytidylyltransferase (EC 2.7.7.33), 2 proteins: alpha-D-glucose 1-phosphate + CTP + H(+) = CDP-D-glucose + diphosphate
- Glucose-1-phosphate thymidylyltransferase 1 (EC 2.7.7.24), 2 proteins: dTTP + alpha-D-glucose 1-phosphate + H(+) = dTDP-alpha-D-glucose + diphosphate
- UDP-N-acetyl-D-glucosamine 6-dehydrogenase (EC 1.1.1.136), 2 proteins: UDP-N-acetyl-alpha-D-glucosamine + 2 NAD(+) + H2O = UDP-2-acetamido-2-deoxy-alpha-D-glucuronate + 2 NADH + 3 H(+)
- UDP-N-acetyl-alpha-D-quinovosamine dehydrogenase (EC 1.1.1.426), 2 proteins: UDP-N-acetyl-alpha-D-quinovosamine + NAD(+) = UDP-2-acetamido-2,6-dideoxy-alpha-D-xylo-hex-4-ulose + NADH + H(+); UDP-N-acetyl-alpha-D-quinovosamine + NADP(+) = UDP-2-acetamido-2,6-dideoxy-alpha-D-xylo-hex-4-ulose + NADPH + H(+)
- dTDP-4-dehydro-6-deoxyglucose reductase (EC 1.1.1.266), 1 protein: dTDP-alpha-D-fucose + NAD(+) = dTDP-4-dehydro-6-deoxy-alpha-D-glucose + NADH + H(+); dTDP-alpha-D-fucose + NADP(+) = dTDP-4-dehydro-6-deoxy-alpha-D-glucose + NADPH + H(+)
- dTDP-fucopyranose mutase (EC 5.4.99.59), 1 protein: dTDP-alpha-D-fucose = dTDP-alpha-D-fucofuranose
- UDP-Gal:alpha-D-GlcNAc-diphosphoundecaprenol beta-1,3-galactosyltransferase (EC 2.4.1.303), 1 protein: N-acetyl-alpha-D-glucosaminyl-di-trans,octa-cis-undecaprenyl diphosphate + UDP-alpha-D-galactose = beta-D-Gal-(1->3)-alpha-D-GlcNAc-di-trans,octa-cis-undecaprenyl diphosphate + UDP + H(+)
- Serotype-specific mannosyltransferase WbdA (EC 2.4.1.-), 1 protein
- O-antigen chain mannosyltransferase B (EC 2.4.1.349), 1 protein: alpha-D-mannosyl-(1->3)-N-acetyl-alpha-D-glucosaminyl-di-trans,octa-cis-undecaprenyl diphosphate + 2 GDP-alpha-D-mannose = alpha-D-mannosyl-(1->3)-alpha-D-mannosyl-(1->3)-alpha-D-mannosyl-(1->3)-N-acetyl-alpha-D-glucosaminyl-di-trans,octa-cis-undecaprenyl diphosphate + 2 GDP + 2 H(+)
- O-antigen chain mannosyltransferase C (EC 2.4.1.348), 1 protein: N-acetyl-alpha-D-glucosaminyl-di-trans,octa-cis-undecaprenyl diphosphate + GDP-alpha-D-mannose = alpha-D-mannosyl-(1->3)-N-acetyl-alpha-D-glucosaminyl-di-trans,octa-cis-undecaprenyl diphosphate + GDP + H(+)
- Alpha-1,2-colitosyltransferase (EC 2.4.1.341), 1 protein: GDP-beta-L-colitose + beta-D-galactosyl-(1->3)-N-acetyl-D-glucosamine = alpha-L-colitosyl-(1->2)-beta-D-galactosyl-(1->3)-N-acetyl-D-glucosamine + GDP + H(+)
- Probable O-antigen biosynthesis glycosyltransferase WbiN (EC 2.4.1.306), 1 protein: N-acetyl-alpha-D-galactosaminyl-di-trans,octa-cis-undecaprenyl diphosphate + UDP-N-acetyl-alpha-D-galactosamine = alpha-D-GalNAc-(1->3)-alpha-D-GalNAc-di-trans,octa-cis-undecaprenyl diphosphate + UDP + H(+)
- O-antigen biosynthesis glycosyltransferase WbnH (EC 2.4.1.306), 1 protein: N-acetyl-alpha-D-galactosaminyl-di-trans,octa-cis-undecaprenyl diphosphate + UDP-N-acetyl-alpha-D-galactosamine = alpha-D-GalNAc-(1->3)-alpha-D-GalNAc-di-trans,octa-cis-undecaprenyl diphosphate + UDP + H(+)
- O-antigen biosynthesis glycosyltransferase WbnI (EC 2.4.1.309), 1 protein: alpha-L-Fuc-(1->2)-beta-D-Gal-(1->3)-alpha-D-GalNAc-(1->3)-alpha-D-GalNAc-di-trans,octa-cis-undecaprenyl diphosphate + UDP-alpha-D-galactose = alpha-L-Fuc-(1->2)-[alpha-D-Gal-(1->3)]-beta-D-Gal-(1->3)-alpha-D-GalNAc-(1->3)-alpha-D-GalNAc-di-trans,octa-cis-undecaprenyl diphosphate + UDP + H(+)
- O-antigen biosynthesis glycosyltransferase WbnJ (EC 2.4.1.122), 1 protein: an N-acetyl-alpha-D-galactosaminyl derivative + UDP-alpha-D-galactose = a beta-D-galactosyl-(1->3)-N-acetyl-alpha-D-galactosaminyl derivative + UDP + H(+); alpha-D-GalNAc-(1->3)-alpha-D-GalNAc-di-trans,octa-cis-undecaprenyl diphosphate + UDP-alpha-D-galactose = beta-D-Gal-(1->3)-alpha-D-GalNAc-(1->3)-alpha-D-GalNAc-di-trans,octa-cis-undecaprenyl diphosphate + UDP + H(+)
- O-antigen biosynthesis glycosyltransferase WbnK (EC 2.4.1.308), 1 protein: beta-D-Gal-(1->3)-alpha-D-GalNAc-(1->3)-alpha-D-GalNAc-di-trans,octa-cis-undecaprenyl diphosphate + GDP-beta-L-fucose = alpha-L-Fuc-(1->2)-beta-D-Gal-(1->3)-alpha-D-GalNAc-(1->3)-alpha-D-GalNAc-di-trans,octa-cis-undecaprenyl diphosphate + GDP + H(+)
- UDP-Gal:alpha-D-GlcNAc-diphosphoundecaprenol alpha-1,3-galactosyltransferase (EC 2.4.1.343), 1 protein: N-acetyl-alpha-D-glucosaminyl-di-trans,octa-cis-undecaprenyl diphosphate + UDP-alpha-D-galactose = alpha-D-Gal-(1->3)-alpha-D-GlcNAc-di-trans,octa-cis-undecaprenyl diphosphate + UDP + H(+)
- UDP-glucose 4-epimerase (EC 5.1.3.2), 1 protein: UDP-alpha-D-glucose = UDP-alpha-D-galactose
- N-acetyl-alpha-D-glucosaminyl-diphospho-ditrans,octacis-undecaprenol 4-epimerase (EC 5.1.3.26), 1 protein: N-acetyl-alpha-D-glucosaminyl-di-trans,octa-cis-undecaprenyl diphosphate = N-acetyl-alpha-D-galactosaminyl-di-trans,octa-cis-undecaprenyl diphosphate
- GDP-perosamine N-acetyltransferase (EC 2.3.1.227), 1 protein: GDP-alpha-D-perosamine + acetyl-CoA = GDP-N-acetyl-alpha-D-perosamine + CoA + H(+)
- GDP-mannose mannosyl hydrolase WbdQ/WbhG (EC 3.6.1.-), 1 protein: GDP-alpha-D-mannose + H2O = D-mannose + GDP + H(+)
- UDP-galactopyranose mutase (EC 5.4.99.9), 1 protein: UDP-alpha-D-galactose = UDP-alpha-D-galactofuranose
- Probable UDP-galactopyranose mutase (EC 5.4.99.9), 1 protein: UDP-alpha-D-galactose = UDP-alpha-D-galactofuranose
- GDP-6-deoxy-D-talose 4-dehydrogenase (EC 1.1.1.135), 1 protein: GDP-6-deoxy-alpha-D-talose + NAD(+) = GDP-4-dehydro-alpha-D-rhamnose + NADH + H(+); GDP-6-deoxy-alpha-D-talose + NADP(+) = GDP-4-dehydro-alpha-D-rhamnose + NADPH + H(+)
- dTDP-6-deoxy-L-talose 4-dehydrogenase (NAD(+)) (EC 1.1.1.339), 1 protein: dTDP-6-deoxy-beta-L-talose + NAD(+) = dTDP-4-dehydro-beta-L-rhamnose + NADH + H(+)
- UDP-N-acetylglucosamine 4-epimerase (EC 5.1.3.7), 1 protein: UDP-N-acetyl-alpha-D-glucosamine = UDP-N-acetyl-alpha-D-galactosamine
- Putative mannose-1-phosphate guanylyltransferase (EC 2.7.7.13), 1 protein: alpha-D-mannose 1-phosphate + GTP + H(+) = GDP-alpha-D-mannose + diphosphate
- UDP-N-acetylglucosamine 2-epimerase (EC 5.1.3.14), 1 protein: UDP-N-acetyl-alpha-D-glucosamine = UDP-N-acetyl-alpha-D-mannosamine
- CDP-glucose 4,6-dehydratase (EC 4.2.1.45), 1 protein: CDP-D-glucose = CDP-4-dehydro-6-deoxy-D-glucose + H2O
- Lipopolysaccharide biosynthesis protein RfbH, 1 protein
- Protein RfbI, 1 protein
- Mannose-1-phosphate guanylyltransferase RfbM (EC 2.7.7.13), 1 protein: alpha-D-mannose 1-phosphate + GTP + H(+) = GDP-alpha-D-mannose + diphosphate
- O-antigen chain rhamnosyltransferase RfbN (EC 2.4.1.377), 1 protein: alpha-D-galactosyl-di-trans,octa-cis-undecaprenyl diphosphate + dTDP-beta-L-rhamnose = alpha-L-rhamnosyl-(1->3)-alpha-D-galactosyl-1-diphospho-di-trans,octa-cis-undecaprenol + dTDP + H(+)
- Undecaprenyl-phosphate galactose phosphotransferase (EC 2.7.8.6), 1 protein: di-trans,octa-cis-undecaprenyl phosphate + UDP-alpha-D-galactose = alpha-D-galactosyl-di-trans,octa-cis-undecaprenyl diphosphate + UMP
- O-antigen chain mannosyltransferase RfbU (EC 2.4.1.378), 1 protein: alpha-L-rhamnosyl-(1->3)-alpha-D-galactosyl-1-diphospho-di-trans,octa-cis-undecaprenol + GDP-alpha-D-mannose = alpha-D-Man-(1->4)-alpha-L-Rha-(1->3)-alpha-D-Gal-di-trans,octa-cis-undecaprenyl diphosphate + GDP + H(+)
- Abequosyltransferase RfbV (EC 2.4.1.60), 1 protein: CDP-alpha-D-abequose + alpha-D-Man-(1->4)-alpha-L-Rha-(1->3)-alpha-D-Gal-di-trans,octa-cis-undecaprenyl diphosphate = alpha-D-Abe-(1->3)-alpha-D-Man-(1->4)-alpha-L-Rha-(1->3)-alpha-D-Gal-di-trans,octa-cis-undecaprenyl diphosphate + CDP + H(+)
- Putative O-antigen export protein, 1 protein
- dTDP-glucose 4,6-dehydratase 1 (EC 4.2.1.46), 1 protein: dTDP-alpha-D-glucose = dTDP-4-dehydro-6-deoxy-alpha-D-glucose + H2O
- O-antigen chain rhamnosyltransferase WbaN (EC 2.4.1.377), 1 protein: alpha-D-galactosyl-di-trans,octa-cis-undecaprenyl diphosphate + dTDP-beta-L-rhamnose = alpha-L-rhamnosyl-(1->3)-alpha-D-galactosyl-1-diphospho-di-trans,octa-cis-undecaprenol + dTDP + H(+)
- dTDP-L-rhamnose 4-epimerase (EC 5.1.3.25), 1 protein: dTDP-6-deoxy-beta-L-talose = dTDP-beta-L-rhamnose
- UDP-N-acetyl-2-amino-2-deoxy-D-glucuronate oxidase (EC 1.1.1.335), 1 protein: UDP-2-acetamido-2-deoxy-alpha-D-glucuronate + NAD(+) = UDP-2-acetamido-2-deoxy-alpha-D-ribo-hex-3-uluronate + NADH + H(+); 2-hydroxyglutarate + NAD(+) = 2-oxoglutarate + NADH + H(+)
- UDP-2-acetamido-3-amino-2,3-dideoxy-D-glucuronate N-acetyltransferase (EC 2.3.1.201), 1 protein: UDP-2-acetamido-3-amino-2,3-dideoxy-alpha-D-glucuronate + acetyl-CoA = UDP-2,3-diacetamido-2,3-dideoxy-alpha-D-glucuronate + CoA + H(+)
- UDP-2-acetamido-2-deoxy-3-oxo-D-glucuronate aminotransferase (EC 2.6.1.98), 1 protein: UDP-2-acetamido-2-deoxy-alpha-D-ribo-hex-3-uluronate + L-glutamate = UDP-2-acetamido-3-amino-2,3-dideoxy-alpha-D-glucuronate + 2-oxoglutarate
- UDP-2,3-diacetamido-2,3-dideoxy-D-glucuronate 2-epimerase (EC 5.1.3.23), 1 protein: UDP-2,3-diacetamido-2,3-dideoxy-alpha-D-glucuronate = UDP-2,3-diacetamido-2,3-dideoxy-alpha-D-mannuronate
- UDP-N-acetylglucosamine 4,6-dehydratase (inverting) (EC 4.2.1.115), 1 protein: UDP-N-acetyl-alpha-D-glucosamine = UDP-2-acetamido-2,6-dideoxy-beta-L-arabino-hex-4-ulose + H2O; UDP-N-acetyl-alpha-D-glucosamine = UDP-2-acetamido-2,6-dideoxy-alpha-D-xylo-hex-4-ulose + H2O; UDP-2-acetamido-2,6-dideoxy-alpha-D-xylo-hex-4-ulose = UDP-2-acetamido-2,6-dideoxy-beta-L-arabino-hex-4-ulose
- UDP-2-acetamido-2,6-beta-L-arabino-hexul-4-ose reductase (EC 1.1.1.367), 1 protein: UDP-2-acetamido-2,6-dideoxy-beta-L-arabino-hex-4-ulose + NADH + H(+) = UDP-2-acetamido-2,6-dideoxy-beta-L-talose + NAD(+); UDP-2-acetamido-2,6-dideoxy-beta-L-arabino-hex-4-ulose + NADPH + H(+) = UDP-2-acetamido-2,6-dideoxy-beta-L-talose + NADP(+); UDP-2-acetamido-2,6-dideoxy-beta-L-arabino-hex-4-ulose = UDP-2-acetamido-2,6-dideoxy-beta-L-lyxo-hex-4-ulose
- UDP-N-acetyl-L-fucosamine synthase (EC 5.1.3.28), 1 protein: UDP-2-acetamido-2,6-dideoxy-beta-L-talose = UDP-N-acetyl-beta-L-fucosamine
- Probable glycosyltransferase WbjE (EC 2.4.-.-), 1 protein
- UDP-N-acetyl-alpha-D-glucosaminouronate 4-epimerase (EC 5.1.3.45, 5.1.3.7), 1 protein: UDP-2-acetamido-2-deoxy-alpha-D-glucuronate = UDP-2-acetamido-2-deoxy-alpha-D-galacturonate; UDP-N-acetyl-alpha-D-glucosamine = UDP-N-acetyl-alpha-D-galactosamine
- UDP-N-acetylgalactosamine-undecaprenyl-phosphate N-acetylgalactosaminephosphotransferase (EC 2.7.8.40), 1 protein: di-trans,octa-cis-undecaprenyl phosphate + UDP-N-acetyl-alpha-D-galactosamine = N-acetyl-alpha-D-galactosaminyl-di-trans,octa-cis-undecaprenyl diphosphate + UMP
- UDP-Gal:alpha-D-GlcNAc-diphosphoundecaprenol beta-1,4-galactosyltransferase (EC 2.4.1.304), 1 protein: N-acetyl-alpha-D-glucosaminyl-di-trans,octa-cis-undecaprenyl diphosphate + UDP-alpha-D-galactose = beta-D-Gal-(1->4)-alpha-D-GlcNAc-di-trans,octa-cis-undecaprenyl diphosphate + UDP + H(+)

Pathway: LPS O-antigen biosynthesis (bacterial outer membrane biogenesis).
